Pathway: L-rhamnose degradation
Organism: Salmonella heidelberg (strain SL476)

Class: Carbohydrate degradation

Sub-pathway: glycerone phosphate from L-rhamnose
Step 1 of 3: L-rhamnose isomerase, gene rhaA (SeHA_C4375), UniProt B4TBY1, EC 5.3.1.14
  L-rhamnopyranose = L-rhamnulose [RHEA:23160]
  Cofactors: Mn(2+)
  Location: Cytoplasm
  Function: Catalyzes the interconversion of L-rhamnose and L-rhamnulose.
  Evidence for the pathway: by sequence model
Step 2 of 3: Rhamnulokinase, gene rhaB (SeHA_C4376), UniProt B4TBY2, EC 2.7.1.5
  L-rhamnulose + ATP = L-rhamnulose 1-phosphate + ADP + H(+) [RHEA:20117]
  Cofactors: Mg(2+)
  Function: Involved in the catabolism of L-rhamnose (6-deoxy-L-mannose). Catalyzes the transfer of the gamma-phosphate group from ATP to the 1-hydroxyl group of L-rhamnulose to yield L-rhamnulose 1-phosphate.
  Evidence for the pathway: by sequence model
Step 3 of 3: Rhamnulose-1-phosphate aldolase, gene rhaD (SeHA_C4374), UniProt B4TBY0, EC 4.1.2.19
  L-rhamnulose 1-phosphate = (S)-lactaldehyde + dihydroxyacetone phosphate [RHEA:19689]
  Cofactors: Zn(2+)
  Location: Cytoplasm
  Evidence for the pathway: by sequence model
